# NEK2
Organism: Homo sapiens
Identifier: P51955
Protein name: Serine/threonine-protein kinase Nek2

Regulation collected from pathway and interaction resources:
- NEK2 (Serine/threonine-protein kinase Nek2) activates (majority of sources) or inhibits NEK2 [HINT, HPRD, InnateDB, Lit-BM-17, PhosphoSite, SIGNOR, dbPTM, iPTMnet; PMID 10347187, 18086858, 23288039, 17197699]
- PPP1CA (Serine/threonine-protein phosphatase PP1-alpha catalytic subunit) inhibits NEK2 [HINT, HPRD, LMPID, SIGNOR; PMID 10880350, 12221103, 22321011, 17283141]
- STK3 (Serine/threonine-protein kinase 3) activates NEK2 [PhosphoSite, REACH, SIGNOR, Sparser, dbPTM, iPTMnet, phosphoELM; PMID 21076410, 33280275, 17197699]
- E2F4 (Transcription factor E2F4) inhibits NEK2 [ACSN, SPIKE; PMID 16135806, 18319725]
- MAPK1 (Mitogen-activated protein kinase 1) acts on NEK2 [HPRD, InnateDB, Lit-BM-17, PhosphoPoint; PMID 15358203]
- PCM1 (Pericentriolar material 1 protein) activates NEK2 [SIGNOR; PMID 15659651]
- Signalling regulators without a cited paper, each activates NEK2: FOXM1, PLK1 [Wang]
- E2F4 (Transcription factor E2F4) induces transcription of NEK2 [DoRothEA-A, ENCODE-proximal, HTRIdb, PAZAR, RegNetwork, TRED, DoRothEA confidence A; PMID 17531812]
- GLI1 (Transcription activator GLI1) induces transcription of NEK2 [Pavlidis2021; PMID 28035348]
- GLI2 (Transcription activator GLI2) induces transcription of NEK2 [Pavlidis2021; PMID 28035348]
- TP53 (Cellular tumor antigen p53) represses transcription of NEK2 [ExTRI, NTNU.Curated; PMID 24163369]
- Transcription factors without a cited paper, each regulates transcription of NEK2: E2F1 [ARACNe-GTEx, HOCOMOCO, RegNetwork, TRED, DoRothEA confidence B]
- hsa-miR-329-3p targets the mRNA of NEK2 [miRTarBase; PMID 32190004]
- Small molecules without a cited paper, each acts on NEK2: 10113978, 5330286 [CancerDrugsDB]
- Phosphorylation at Thr170 by NEK2 [HPRD, PhosphoSite, SIGNOR; PMID 17197699]
- Phosphorylation at Ser171 by NEK2 [PhosphoSite, SIGNOR; PMID 17197699]
- Phosphorylation at Thr175 by NEK2 [PhosphoSite, RLIMS-P, SIGNOR; PMID 17197699, 20936789, 25705694]
- Phosphorylation at Thr179 by NEK2 [PhosphoSite, SIGNOR; PMID 17197699]
- Phosphorylation at Ser241 by NEK2 [PhosphoSite, SIGNOR; PMID 17197699]
- Phosphorylation at Ser356 by STK3 [PhosphoSite, REACH, Sparser, dbPTM; PMID 33280275, 17197699, 21076410]; NEK2 [PhosphoSite]
- Phosphorylation at Ser365 by STK3 [PhosphoSite, REACH, Sparser, dbPTM, phosphoELM; PMID 33280275, 21076410]
- Phosphorylation at Ser397 by NEK2 [HPRD, PhosphoSite, phosphoELM]
- Phosphorylation at Ser402 by NEK2 [PhosphoSite]
- Phosphorylation at Ser406 by STK3 [PhosphoSite, dbPTM; PMID 21076410]
- Phosphorylation at Ser428 by NEK2 [PhosphoSite]
- Phosphorylation at Ser438 by STK3 [PhosphoSite, REACH, SIGNOR, Sparser, dbPTM; PMID 21076410, 33280275]
- Binding partners, no direction known: ANAPC4 [HINT, IntAct; PMID 23288039, 32307883, 35271311]; CDC27 [ELM, HINT, IntAct, LMPID, SPIKE; PMID 16648845, 23288039, 35271311, 17145710]; RHOB [InnateDB, SPIKE; PMID 19637314]

Intercellular roles and location: intracellular, receptor